MNXR161480: Phospholipid: diacylglycerol acyltransferase (16:1(9Z)/16:0/20:5(5Z,8Z,11Z,14Z,17Z))

Reaction: 1,2-Diacyl-sn-glycerol(16:1(9Z)/16:0) (MNXM1091520) + Phosphatidylethanolamine(20:5(5Z,8Z,11Z,14Z,17Z)/20:5(5Z,8Z,11Z,14Z,17Z)) (MNXM1093898) = 1-20:5(5Z,8Z,11Z,14Z,17Z)-2-lysophosphatidylethanolamine (MNXM1091657) + Triacylglycerol (16:1(9Z)/16:0/20:5(5Z,8Z,11Z,14Z,17Z)) (MNXM1094193)
Not balanced or not checked.
Compounds:
- 1,2-Diacyl-sn-glycerol(16:1(9Z)/16:0) (MNXM1091520; biggM:12dgr1619Z160)
- Phosphatidylethanolamine(20:5(5Z,8Z,11Z,14Z,17Z)/20:5(5Z,8Z,11Z,14Z,17Z)) (MNXM1093898; biggM:pe205n3)
- 1-20:5(5Z,8Z,11Z,14Z,17Z)-2-lysophosphatidylethanolamine (MNXM1091657; biggM:1agpe205)
- Triacylglycerol (16:1(9Z)/16:0/20:5(5Z,8Z,11Z,14Z,17Z)) (MNXM1094193; biggM:tag1619Z160205n3)

The same reaction in each source database:
- BiGG PLDAGAT_HDE_PALM_EPA_PE_14_c (Phospholipid: diacylglycerol acyltransferase (16:1(9Z)/16:0/20:5(5Z,8Z,11Z,14Z,17Z))): 1-20:5(5Z,8Z,11Z,14Z,17Z)-2-lysophosphatidylethanolamine + Triacylglycerol (16:1(9Z)/16:0/20:5(5Z,8Z,11Z,14Z,17Z)) = 1,2-Diacyl-sn-glycerol(16:1(9Z)/16:0) + Phosphatidylethanolamine(20:5(5Z,8Z,11Z,14Z,17Z)/20:5(5Z,8Z,11Z,14Z,17Z))
